# Ganglioside GT1b(t18:0)

SwissLipids class SLM:000758592.
Synonyms: N-acetyl-alpha-neuraminosyl-(2->3)-beta-D-galactosyl-(1->3)-N-acetyl-beta-D-galactosaminyl-(1->4)-[N-acetyl-alpha-neuraminosyl-(2->8)-N-acetyl-alpha-neuraminosyl-(2->3)]-beta-D-galactosyl-(1->4)-beta-D-glucosyl-(1<->1')-ceramide(t18:0)(3-)
Parent class: Ganglioside GT1b
Formula: C78H129N5O48R
SMILES: [C@@]1(O[C@H]2[C@H]([C@H](O[C@H]([C@@H]2O)O[C@@H]3[C@H](O[C@@H](OC[C@@H]([C@@H]([C@@H](CCCCCCCCCCCCCC)O)O)NC(=O)*)[C@@H]([C@H]3O)O)CO)CO)O[C@H]4[C@@H]([C@H]([C@@H](O)[C@H](O4)CO)O[C@@H]5O[C@@H]([C@@H]([C@@H]([C@H]5O)O[C@]6(O[C@]([C@@H]([C@H](C6)O)NC(C)=O)([C@@H]([C@@H](CO)O)O)[H])C([O-])=O)O)CO)NC(C)=O)(O[C@]([C@H](NC(=O)C)[C@H](C1)O)([C@@H]([C@H](O[C@]7(O[C@]([C@@H]([C@H](C7)O)NC(C)=O)([C@@H]([C@@H](CO)O)O)[H])C([O-])=O)CO)O)[H])C([O-])=O
ChEBI: CHEBI:141740
Lipid structures in the class: 85